Apoptosome
Organism: Drosophila melanogaster
Complex Portal accession: CPX-2729
Assembly: Heterohexadecamer

A protease complex that cleaves loops in DrICE (O01382), the executioner procaspase to create the active caspase.

Properties: Also forms 32-mer double rings, but the hexadecamer structure appears to represent the active apoptosome.

Gene Ontology: cysteine-type endopeptidase activity (GO:0004197); apoptosome (GO:0043293); peptidase activator activity involved in apoptotic process (GO:0016505); ATP binding (GO:0005524)

Components:
1. Dark (Apoptosome protein Dark, UniProt Q7KLI1), 8 copies
2. Dronc (Caspase Dronc, UniProt Q9XYF4), 8 copies

EC: 3.4.22
PDB structures: 3J9K
EMDB maps: EMD-2870
Evidence: physical interaction evidence used in manual assertion (ECO:0000353); intact:EBI-15904286
References: PMID 25644603